Maf: innate immunity interactions
Curated in InnateDB. Organism: Mus musculus.

- Stat3 physically associates with Maf gene (physical association; Maf DNA). chromatin immunoprecipitation array, T-helper 17 cell, spleen, PMID 20493732